EC 1.14.12.16: 2-Hydroxyquinoline 5,6-dioxygenase (BRENDA)
Reaction: quinolin-2-ol + NADH + H+ + O2 = 2,5,6-trihydroxy-5,6-dihydroquinoline + NAD+
Class: Oxidoreductases > Acting on paired donors, with incorporation or reduction of molecular oxygen > With NADH or NADPH as one donor, and incorporation of two atoms of oxygen into the other donor
Synonyms: 2-oxo-1,2-dihydroquinoline 5,6-dioxygenase, 2-Hydroxyquinoline 5,6-dioxygenase, Quinolin-2-ol 5,6-dioxygenase, Quinolin-2(1H)-one 5,6-dioxygenase, Oxygenase, 2(1H)-quinolinone 5,6-di-
MetaCyc pathways: 3-methylquinoline degradation

Protein in Comamonas testosteroni: studied in [Schach 1995]
Natural substrates and products in Comamonas testosteroni: second enzyme in the pathway of quinoline and 3-methylquinoline degradation [Schach 1995]
Substrates and products in Comamonas testosteroni: 2-Oxo-1,2-dihydroquinoline + NADH + O2 -> ? [Schach 1995]; 3-Methyl-2-oxo-1,2-dihydroquinoline + NADH + O2 -> 5,6-Dihydro-5,6-dihydroxy-(3-methyl-)2-oxo-1,2-dihydroquinoline + NAD+ (NADH cannot be replaced by NADPH) [Schach 1995]; 6-Hydroxy-2-oxo-1,2-dihydroquinoline + NADH + O2 -> ? [Schach 1995]; 8-Hydroxy-2-oxo-1,2-dihydroquinoline + NADH + O2 -> ? [Schach 1995]; 8-Hydroxyquinoline + NADH + O2 -> ? [Schach 1995]
Cofactors in Comamonas testosteroni: NADH (required, cannot be replaced by NADPH) [Schach 1995]
Metals and ions in Comamonas testosteroni: Fe2+ (enhances activity 1.5fold) [Schach 1995]
Inhibitors (-) in Comamonas testosteroni: 1,10-phenanthroline (0.5 mM, 82% loss of activity) [Schach 1995]; 4-hydroxymercuribenzoate (0.1 mM, complete loss of activity) [Schach 1995]; Acriflavin (0.5 mM, 69% loss of activity) [Schach 1995]; Cu2+ [Schach 1995]; diethyldithiocarbaminate (inhibits after a prolonged incubation time) [Schach 1995]; EDTA (inhibits after a prolonged incubation time) [Schach 1995]; iodoacetate (2 mM, complete loss of activity) [Schach 1995]; NaCl (0.2 M, 50% loss of activity) [Schach 1995]; Quinacrine (0.5 mM, 15% loss of activity) [Schach 1995]
Specific activity in Comamonas testosteroni: 0.125 µmol/min/mg [Schach 1995]
pH optimum in Comamonas testosteroni: 7.3 [Schach 1995]
Thermal stability in Comamonas testosteroni: 30 °C (5 min, 30% loss of activity) [Schach 1995]; 65 °C (5 min, complete loss of activity) [Schach 1995]
Stability in Comamonas testosteroni: dithioerythritol, dithiothreitol and 2-oxo-1,2-dihydroquinoline stabilize [Schach 1995]
Organic solvents in Comamonas testosteroni: Ethanol (5%, decreases enzyme activity to 44%) [Schach 1995]
Purification in Comamonas testosteroni: partial [Schach 1995]

Protein in Comamonas testosteroni 63: studied in [Schach 1995]
Natural substrates and products in Comamonas testosteroni 63: second enzyme in the pathway of quinoline and 3-methylquinoline degradation [Schach 1995]
Substrates and products in Comamonas testosteroni 63: 2-Oxo-1,2-dihydroquinoline + NADH + O2 -> ? [Schach 1995]; 3-Methyl-2-oxo-1,2-dihydroquinoline + NADH + O2 -> 5,6-Dihydro-5,6-dihydroxy-(3-methyl-)2-oxo-1,2-dihydroquinoline + NAD+ (NADH cannot be replaced by NADPH) [Schach 1995]; 6-Hydroxy-2-oxo-1,2-dihydroquinoline + NADH + O2 -> ? [Schach 1995]; 8-Hydroxyquinoline + NADH + O2 -> ? [Schach 1995]

References:
[Schach 1995] Schach, S.; Tshisuaka, B.; Fetzner, S.; Lingens, F. Quinoline 2-oxidoreductase and 2-oxo-1,2-dihydroquinoline 5,6-dioxygenase from Comamonas testosteroni 63. The first two enzymes in quinoline and 3-methylquinoline degradation (1995), Eur. J. Biochem., 232, 536-544.